Gluconeogenesis in Mycolicibacterium gilvum (strain PYR-GCK) (Mycobacterium gilvum (strain PYR-GCK))

Class: Carbohydrate biosynthesis

Member: Phosphoenolpyruvate carboxykinase [GTP], gene pckG (Mflv_0451), UniProt A4T3S1, EC 4.1.1.32
  oxaloacetate + GTP = phosphoenolpyruvate + GDP + CO2 [RHEA:10388]
  Cofactors: Mn(2+)
  Location: Cytoplasm
  Function: Catalyzes the conversion of oxaloacetate (OAA) to phosphoenolpyruvate (PEP), the rate-limiting step in the metabolic pathway that produces glucose from lactate and other precursors derived from the citric acid cycle.
  Evidence for the pathway: by sequence model
Member: Glucose-6-phosphate isomerase, gene pgi (Mflv_1857), UniProt A4T6W8, EC 5.3.1.9
  alpha-D-glucose 6-phosphate = beta-D-fructose 6-phosphate [RHEA:11816]
  Location: Cytoplasm
  Function: Catalyzes the reversible isomerization of glucose-6-phosphate to fructose-6-phosphate.
  Evidence for the pathway: by sequence model
Member: Triosephosphate isomerase, gene tpiA (Mflv_3708), UniProt A4TC25, EC 5.3.1.1
  D-glyceraldehyde 3-phosphate = dihydroxyacetone phosphate [RHEA:18585]
  Location: Cytoplasm
  Evidence for the pathway: by sequence model
